MNXR191091: Fructose transport via ATP transporter

Reaction: beta-D-fructose [side 1] + H(+) [side 1] + ADP [side 1] + phosphate [side 1] = beta-D-fructose [side 2] + ATP [side 1] + H2O [side 1]
Mass and charge balanced. Transport between compartments.
EC numbers: 3.6.3.17 (Transferred entry: 7.5.2.8)

The same reaction in each source database:
- BiGG FRUabc (Fructose transport via ATP transporter): ADP C10H12N5O10P2 [cytosol] + D-Fructose [cytosol] + H+ [cytosol] + Phosphate [cytosol] = ATP C10H12N5O13P3 [cytosol] + H2O H2O [cytosol] + D-Fructose [extracellular]
- ModelSEED rxn18364 (monosaccharide-transporting ATPase; 3.6.3.17-RXN.ce.metaexp.BETA-D-FRUCTOSE_BETA-D-FRUCTOSE; ATP phosphohydrolase (monosaccharide-importing)): H2O [inside] + ATP [inside] + beta-D-Fructose [outside] = ADP [inside] + Phosphate [inside] + H+ [inside] + beta-D-Fructose [inside]
